The Tysrosinase (TYR) Family (TC 9.B.423)
=========================================

Transporter Classification Database family. Class 9: Incompletely Characterized Transport Systems; subclass 9.B: Putative transport proteins. 3 transport systems.

9.B.423.1.1  Tyrosinase, Tyr or TYR, of 529 aas and 2 TMSs, one signal sequence at the N-terminus, and one very hydrophobic TMS at the C-terminus. It is a copper-containing oxidase that functions in the formation of pigments such as melanins and other polyphenolic compounds (Olivares and Solano 2009). This enzyme, for which the 3-d structure is known, catalyzes the initial and rate limiting step in the cascade of reactions leading to melanin production from tyrosine (Lai et al. 2018). In addition to hydroxylating tyrosine to DOPA (3,4-dihydroxyphenylalanine), TYR also catalyzes the oxidation of DOPA to DOPA-quinone, and possibly the oxidation of DHI (5,6-dihydroxyindole) to indole-5,6 quinone ((Hutchinson et al. 2019). It forms a trimeric complex with TYRP1 (TC# 9.B.423.1.2) and TYRP2 (TC# 9.B.423.1.3) (Lavinda et al. 2021).
Example: TYR of Homo sapiens
Substrates: tyrosine
Protein: TYR (P14679) - Tyrosinase - Homo sapiens (Human) - 1 TMS - Melanosome membrane / Single-pass type I membrane protein

9.B.423.1.2  5,6-dihydroxyindole-2-carboxylic acid oxidase (TYRP1, TYR, CAS2, TYRP, TYRRP) of 537 aas and 2 TMSs, one signal sequence at the N-terminus and one very hydrophobic TMS at the C-terminus. It plays a role in melanin biosynthesis (Kenny et al. 2012, Rooryck et al. 2006) and catalyzes the oxidation of 5,6-dihydroxyindole-2-carboxylic acid (DHICA) into indole-5,6-quinone-2-carboxylic acid in the presence of bound Cu2+ ions, but not in the presence of Zn2+ (Lai et al. 2017)Tyrosinase is a key enzyme in the process of melanin synthesis that occurs exclusively within specialized organelles called melanosomes in melanocytes. Tyr is synthesized and post-translationally modified independently of the formation of melanosome precursors and then transported to immature melanosomes by a series of membrane trafficking events that includes endoplasmic reticulum (ER)-to-Golgi transport, post-Golgi trafficking, and endosomal transport (Nakamura and Fukuda 2024). Several regulators of Tyr transport have been identified. Tyr is present in several melanocyte organelles under steady-state conditions, thereby precluding the possibility of determining where Tyr is being transported at any given moment. Nakamura and Fukuda 2024 established a novel synchronized Tyr transport system in Tyr-knockout B16-F1 cells by using Tyr tagged with an artificial oligomerization domain FM4 (named Tyr-EGFP-FM4). Tyr-EGFP-FM4 was initially trapped at the ER under oligomerized conditions, but at 30 min after chemical dissociation into monomers, it was transported to the Golgi, and at 9 h, it reached immature melanosomes. Melanin was then detected at 12 h after the ER exit of Tyr-EGFP-FM4. By using this synchronized Tyr transport system, the authors were able to show that Tyr-related protein 1 (Tyrp1), another melanogenic enzyme, is a positive regulator of efficient Tyr targeting to immature melanosomes.
Example: TYRP1 of Homo sapiens
Substrates: 5,6-dihydroxyindole-2-carboxylic acid
Protein: TYRP1 (P17643) - 5,6-dihydroxyindole-2-carboxylic acid oxidase - Homo sapiens (Human) - 1 TMS - Melanosome membrane / Single-pass type I membrane protein

9.B.423.1.3  L-dopachrome tautomerase, TYRP2 or DCT, of 519 aas and 2 TMSs, one a signal sequence at the N-terminus, and one a stronly hydrophobic TMS at the C-terminus. In a complex with tyrosinase (TC# 9.B.423.1.1) and TYRP1 (TC# 9.B.423.1.2), the three C-terminal TMSs may form a transmembrane bundle, possibly even a channel (Lavinda et al. 2021). It catalyzes the conversion of L-dopachrome into 5,6-dihydroxyindole-2-carboxylic acid (DHICA). This protein is involved in the melanin biosynthetic pathway.
Example: TYRP2 of Homo sapiens
Substrates: L-dopachrome
Protein: DCT (P40126) - L-dopachrome tautomerase - Homo sapiens (Human) - 1 TMS - Melanosome membrane / Single-pass type I membrane protein